Reaction: H+ + NADPH + 2-Butanone <-> NADP+ + 2-Butanol (SABIO-RK)
MetaNetX Reaction: MNXR133532

Mus musculus: carbonyl reductase (NADPH) (EC 1.1.1.184), Cbr2 (P08074). Source: Enzymatic characteristics and subcellular distribution of a short-chain dehydrogenase/reductase family protein, P26h, in hamster testis and epididymis (PMID 11141073).
  - H+ + 2-Butanone + NADPH => NADP+ + 2-Butanol; tissue lung; rate law Michaelis-Menten; pH 7, 25 °C; Vmax 2.667e-05 katal g^-1, Km(2-Butanone) 7e-06 M, concentration(NADPH) 0.0001 M, Vmax/Km(2-Butanone) 3.6 katal M^-1 g^-1
Pyrococcus furiosus: alcohol dehydrogenase (EC 1.1.1.1), adhA (O73949). Source: Genetic and biochemical characterization of a short-chain alcohol dehydrogenase from the hyperthermophilic archaeon Pyrococcus furiosus (PMID 11358525).
  - NADP+ + 2-Butanol => H+ + 2-Butanone + NADPH
Thermoanaerobacter ethanolicus: alcohol dehydrogenase (NADP+) (EC 1.1.1.2), P77990. Source: A Thermoanaerobacter ethanolicus secondary alcohol dehydrogenase mutant derivative highly active and stereoselective on phenylacetone and benzylacetone (PMID 17283007).
  - 2-Butanol + NADP+ => 2-Butanone + NADPH + H+; recombinant; pH 8, 60 °C; Km(2-Butanol) 0.00051 M, Vmax 0.0006167 mol s^-1 g^-1, concentration(2-Butanol) 0.0005 to 0.5 M, Vmax/Km(2-Butanol) 0.0012 l g^-1 s^-1, concentration(NADP+) 0.0004 M
  - 2-Butanol + NADP+ => 2-Butanone + NADPH + H+; concentration(NADP+) 0.0004 M, Km(2-Butanol) 0.0803 ± 0.018 M, Vmax 0.0004867 ± 6e-05 mol s^-1 g^-1, Vmax/Km(2-Butanol) 6e-06 l g^-1 s^-1, concentration(2-Butanol) 0.0005 to 0.5 M